# Clindamycin
KEGG compound C06914

Properties:
Formula: C18H33ClN2O5S
Exact mass: 424.1799
Mol weight: 424.98

Classification:
Glycosides > S-glycosides
Prodrugs [br08324.html]

Comment:
Same as: D00277

Cross-references:
CAS: 18323-44-9
PubChem: 9131
ChEBI: 3745
PDB-CCD: CLY[PDBj]
J-GLOBAL: J9.300I
